Pathway: L-methionine biosynthesis via salvage pathway
Organism: Pseudothermotoga lettingae (strain ATCC BAA-301 / DSM 14385 / NBRC 107922 / TMO) (Thermotoga lettingae)

Class: Amino-acid biosynthesis

Sub-pathway: L-methionine from S-methyl-5-thio-alpha-D-ribose 1-phosphate
Step 1 of 6: Methylthioribose-1-phosphate isomerase 1, gene mtnA1 (Tlet_0065), UniProt A8F3A3, EC 5.3.1.23
  5-(methylsulfanyl)-alpha-D-ribose 1-phosphate = 5-(methylsulfanyl)-D-ribulose 1-phosphate [RHEA:19989]
  Function: Catalyzes the interconversion of methylthioribose-1-phosphate (MTR-1-P) into methylthioribulose-1-phosphate (MTRu-1-P).
  Evidence for the pathway: by sequence model
Step 1 of 6: Methylthioribose-1-phosphate isomerase 2, gene mtnA2 (Tlet_1681), UniProt A8F7V1, EC 5.3.1.23
  5-(methylsulfanyl)-alpha-D-ribose 1-phosphate = 5-(methylsulfanyl)-D-ribulose 1-phosphate [RHEA:19989]
  Function: Catalyzes the interconversion of methylthioribose-1-phosphate (MTR-1-P) into methylthioribulose-1-phosphate (MTRu-1-P).
  Evidence for the pathway: by sequence model
